# (Gal)4 (Glc)1 (GlcNAc)3 (LFuc)2 (Cer)1
KEGG glycan G04480

## Properties
  Mass: 1712.6 (Cer)
  Composition: (Gal)4 (Glc)1 (GlcNAc)3 (LFuc)2 (Cer)1

## Cross-references
  CCSD
  GlyTouCan: G50576GW
  JCGGDB: JCGG-STR024691
